Caption: A CoA-independent, non-β-oxidative pathway of L-phenylalanine side chain-shortening is shown in blue, whereas a CoA-dependent, β-oxidative route is shown in purple. Benzaldehyde, benzoic acid and/or benzoyl-CoA undergo condensation with pyruvate, a reaction putatively catalyzed by a ThDP-dependent carboligase. 1-Phenylpropane-1,2-dione undergoes transamination to yield (S)-cathinone, which is reduced to cathine and (1R,2S)-norephedrine. N-Methylation is restricted to Ephedra spp. and does not occur in khat. Activity has been detected for enzymes highlighted in yellow, and corresponding genes are available for enzymes highlighted in green. Enzymes highlighted in red have not been isolated, although database mining revealed numerous potential candidates (Tables and ). Abbreviations: CoA, Coenzyme A; NAD(H), nicotinamide adenine dinucleotide; NADP(H), nicotinamide adenine dinucleotide phosphate. PAL, phenylalanine ammonia lyase; ThDP, thiamine diphosphate.
Paper: Transcriptome Profiling of Khat (Catha edulis) and Ephedra sinica Reveals Gene Candidates Potentially Involved in Amphetamine-Type Alkaloid Biosynthesis. Ryan A. Groves, et al. PLoS One. 2015;10(3):e0119701. PMC4373857, Fig 1
Pathway figure: Transcriptome Profiling of Khat (Catha edulis) and Ephedra sinica Reveals Gene Candidates Potentially Involved in Amphetamine-Type Alkaloid Biosynthesis
